MNXR154064: 5-methyl-3-oxo-hexanoyl-ACP NADP oxidoreductase

Reaction: 5-methyl-3-hydroxy-hexanoyl-ACP + NADP(+) = 5-methyl-3-oxo-hexanoyl-ACP + NADPH
Not balanced or not checked.

The same reaction in each source database:
- BiGG 5MET3OH (5-methyl-3-oxo-hexanoyl-ACP NADP oxidoreductase): Nicotinamide adenine dinucleotide phosphate + 5-methyl-3-hydroxy-hexanoyl-ACP = H+ + Nicotinamide adenine dinucleotide phosphate - reduced + 5-methyl-3-oxo-hexanoyl-ACP
